A drug group

[Class]
Antiviral

Name of this drug group: Inactivated vaccine
KEGG drug group DG01686

[Members]
Influenza, inactivated, whole virus
D04536  Influenza virus vaccine (USP)
D05182  Influenza HA vaccine (JP17)  <JP>
D03530  Cholera vaccine (JP17)
D04432  Hepatitis B virus vaccine inactivated
D05248  Freeze-dried inactivated tissue culture ravies vaccine (JP17)  <JP>
D05256  Diphtheria-tetanus combined toxoid (JP17)
D05313  Japanese encephalitis vaccine (JP17); Freeze-dried japanese encephalitis vaccine (JP17)  <JP>
D05324  Adsorbed hepatitis B vaccine (huGK-14 cell origin) (JAN)
D05330  Weil's disease and akiyami combined vaccine (JP17)
D05356  Adsorbed diphtheria-purified pertussis-tetanus combined vaccine (JP17)  <JP>
D05445  Adsorbed purified pertussis vaccine (JP17)
D05543  Poliovirus vaccine inactivated (USP)  <JP>
D06475  Adsorbed hepatitis B vaccine (JP17)  <JP>
D08776  Pneumococcus vaccine  <JP>
D08778  Freeze-dried, inactivated hepatitis A vaccine (JAN)  <JP>
D09725  Emulsified influenza HA vaccine (A/H1N1)
D10192  Recombinant adsorbed quadrivalent human papillomavirus virus-like particle vaccine (yeast origin)  <JP>
D10212  Recombinant adsorbed bivalent human papillomavirus-like particle vaccine (derived from Trichoplusia ni cells)  <JP>
D10213  Pneumococcal polysaccharide conjugate vaccine (adsorbed)
D10214  Adsorbed diphtheria-purified pertussis-tetanus-inactivated polio combined vaccine  <JP>
D10215  Adsorbed influenza virus vaccine (H5N1)  <JP>
D10455  Pneumococcal 13-valent conjugate vaccine  <JP>
